MNXR186910: norfloxacin:Na+ antiport

Reaction: Na(+) [side 1] + norfloxacin [side 2] = Na(+) [side 2] + norfloxacin [side 1]
Mass and charge balanced. Transport between compartments.
Compounds:
- Na(+) (MNXM27; chebi:29101), Na, charge 1, SMILES [Na+]
- norfloxacin (MNXM64938; chebi:100246), C16H18FN3O3, charge 0, SMILES CCN1C=C(C(=O)O)C(=O)C2=CC(F)=C(N3CCNCC3)C=C21

The same reaction in each source database:
- MetaCyc TRANS-RXN-347 (norfloxacin:Na+ antiport): norfloxacin [inside] + Na+ [outside] <=> norfloxacin [outside] + Na+ [inside]
- ModelSEED rxn46506 (norfloxacin:Na+ antiport): Na+ [outside] + Norfloxacin [inside] = Na+ [inside] + Norfloxacin [outside]
